RNF39-mediated inhibition of RLR signaling pathway via K48 ubiquitination of DDX3X (Human)
GO-CAM causal activity model. Organism: Homo sapiens.
Gene products: DDX3X, IFNB1, IKBKE, IRF3, RNF39

Activities:
1. ubiquitin protein ligase activity, enabled by RNF39 [PMID 33674311]
   input: DDX3X [PMID 33674311]
   occurs in: cytoplasm [PMID 33674311]
   part of: negative regulation of cytoplasmic pattern recognition receptor signaling pathway [PMID 33674311]
   directly negatively regulates (-) step 2 (DDX3X signaling adaptor activity) [PMID 33674311]
2. signaling adaptor activity, enabled by DDX3X [PMID 23478265]
   input: IKBKE [PMID 23478265]
   occurs in: cytoplasm [PMID 18636090]
   part of: cytoplasmic pattern recognition receptor signaling pathway [PMID 23478265]
   directly positively regulates (+) step 3 (IKBKE protein serine/threonine kinase activity) [PMID 23478265]
3. protein serine/threonine kinase activity, enabled by IKBKE [PMID 12692549]
   input: IRF3 [PMID 12692549]
   occurs in: cytoplasm [PMID 12692549]
   part of: positive regulation of type I interferon production [PMID 12692549]
   directly positively regulates (+) step 4 (IRF3 DNA-binding transcription activator activity) [PMID 12692549]
4. DNA-binding transcription activator activity, enabled by IRF3 [PMID 8524823]
   input: IFNB1 [PMID 9446577]
   occurs in: nucleus [PMID 25636800]
   part of: positive regulation of type I interferon production [PMID 18636090]